# gor

Organism: Escherichia coli K-12 MG1655
Source: RegulonDB 14.5
Location: 3646299-3647651, forward strand
Promoter sequences: the transcription start is the capital letter

Genes in order:
1. gor (b3500): glutathione reductase (NADPH)

Transcription units:
- gor, from promoter gorp (sigma70), start -187 from gor, sequence aactggcggtactgccagacagcgatcgccgtggcatgaccgcttccggcatgattgtgaTtaacccgccgtggaaactgg; activated by OxyR. Weak evidence.
- gor, from promoter gorp2 (sigma38), start -187 from gor, sequence aactggcggtactgccagacagcgatcgccgtggcatgaccgcttccggcatgattgtgaTtaacccgccgtggaaactgg; activated by OxyR. Weak evidence.
